Mccc2 (MGI:MGI:1925288)
Organism: Mus musculus
Type: Gene Ontology causal activity model

Other statements:
- Mccc2 (located in mitochondrion (part of brain)) [PMID 14651853]
- Mccc2 (located in mitochondrion (part of heart)) [PMID 14651853]
- Mccc2 (located in mitochondrion (part of liver)) [PMID 14651853]
- Mccc2 (located in mitochondrion (part of metanephros)) [PMID 14651853]
- Mccc2 (located in mitochondrion) [PMID 18614015]